# AT5G59470, mannose-P-dolichol utilization defect 1 protein (Arabidopsis thaliana)

Lipid-related gene in the LIPID MAPS Proteome Database (LMP010601). Gene ID 836066. UniProt Q9LTI3.

Synonyms: F2O15.15; F2O15_15
Reactome pathways: Asparagine N-linked glycosylation; Biosynthesis of the N-glycan precursor (dolichol lipid-linked oligosaccharide, LLO) and transfer to a nascent protein; Metabolism of proteins; Post-translational protein modification
GO process: transport (IEA)
GO component: integral component of membrane (IEA)
Domains: Mannose-P-dolichol utilization defect 1 protein; PQ-loop repeat